EC 1.1.1.8: glycerol-3-phosphate dehydrogenase (NAD+) (BRENDA) (part 3 of 8)

Metals and ions:
- KCl (0.1-0.3 M, chloride salts become strongly inhibitory at higher concentrations, replacing K+ with Na+ or NH4+yields similar results); Debaryomyces hansenii [Nilsson 1990]
- MgCl2 (0.1-0.3 M); Debaryomyces hansenii [Nilsson 1990]
- MgSO4 (0.1-0.3 M, slight activation at low ionic strength, most inhibitory at higher concentration); Debaryomyces hansenii [Nilsson 1990]
- NaCl (when Dunaliella salina is cultured chronically at various salinities, the accumulation of single cell glycerol increases with increased salinity, Dunaliella salina also can rapidly decrease or increase single cell glycerol contents to adapt to hypoosmotic or hyperosmotic shock); Dunaliella salina [Chen 2011]

Activators (+):
- the GPDH genes exhibit transient transcriptional induction of gene expression upon hypersalinity shock followed by a negative feedback of gene expression, the level of GPDH1 transcript reaches a maximum in 2 M NaCl, which is about 2fold more than that in 0.5 M NaCl; Dunaliella viridis [He 2009b]
- the GPDH genes exhibit transient transcriptional induction of gene expression upon hypersalinity shock followed by a negative feedback of gene expression, the level of isozyme GPDH2 transcript reaches a maximum in 1 M NaCl and although the GPDH2 transcript level almost remains constant in salinities ranging from 3 to 5 M NaCl; Dunaliella viridis [He 2009b]
- the enzyme shows higher enzymatic activity in response to osmotic and cold stress; Saccharomyces kudriavzevii [Oliveira 2014]
- the hypothyroid status to a significant increase of both enzyme amount and activity in both female and male animals; Rattus norvegicus [Rauchova 2011]
- ATP (slight activation); Spinacia oleracea [Gee 1988]
- bovine serum albumin (activity increased); Spinacia oleracea [Gee 1988]
- dihydrolipoic acid (stimulation of chloroplastic form, 147% of enzyme activity); Spinacia oleracea [Gee 1988]
- dipotassium malate (slight activation at low ionic strength); Debaryomyces hansenii [Nilsson 1990]
- dithiothreitol (stimulation of chloroplastic form, 150% of enzyme activity); Spinacia oleracea [Gee 1988]
- EDTA (without EDTA the rates are about 60% of the maximal rate); Oryctolagus cuniculus [Baranowski 1963]
- fructose 2,6-bisphosphate (0.025 mM maximum stimulation of 2.3fold of cytosolic form, not chloroplastic form, no stimulation by fructose-1,6-bisphosphate); Spinacia oleracea [Gee 1988]
- glycerol (competitive activator with respect to dihydroxyacetone phosphate above 30 mM); Homo sapiens [Koekemoer 1995]
- glycine buffer (0.9 M, slight activation); Oryctolagus cuniculus [Baranowski 1963]
- phosphate (around 5 mM, activation, chloroplastic form); Spinacia oleracea [Gee 1988]
- phosphite dianion (allosteric activation. Separate binding of the second substrate piece phosphite dianion strongly activates GPDH for catalysis of the reduction of glycolaldehyde by NADH); Oryctolagus cuniculus [Tsang 2008]
- phosphite dianion (strongly activates the wild-type enzyme. The N270A mutation results in a change in the effect of phosphite dianion on (kcat/Km)obs for GPDH-catalyzed reduction of glycerone phosphate, from strongly activating to inhibiting); Homo sapiens [Reyes 2016a]
- phosphogluconate (0.005 mM slightly stimulates chloroplastic form); Spinacia oleracea [Gee 1988]
- potassium glutamate (up to 0.1 M, activation, high activity also at high ionic strength); Debaryomyces hansenii [Nilsson 1990]

Inhibitors (-):
- GPDH1 transcript level decreases progressively with NaCl concentrations above 3-5 M, the expression level of GPDH1 in 5 M NaCl is only approximately a quarter of that in 2 M NaCl; the GPDH2 transcript level decreases to less than half the level in 1 M NaCl; Dunaliella viridis [He 2009b]
- coenzyme analogs: acetylpyridine-NAD+, deaminoacetylpyridine-NAD+, pyridinealdehyde-NAD+, deaminopyridinealdehyde-NAD+, potent inhibitors; Oryctolagus cuniculus [Baranowski 1963]
- cyclic-AMP; Spinacia oleracea [Gee 1988]
- high ionic strength above 0.03 M; Ceratitis capitata [Fernandez-Sousa 1977]
- no inhibition by NADPH, acetaldehyde, glycerol, ethanol; Saccharomyces cerevisiae [Albertyn 1992]
- no inhibition of the cytosolic NAD+-linked cGPDH enzyme by cell-permeant small-molecule inhibitors of mitochondrial mGPDH, EC 1.1.5.3, with a core benzimidazole-phenyl-succinamide structure; Oryctolagus cuniculus [Orr 2014]
- not inhibitory: CaCl2, MgCl2, NaCl; Jaculus orientalis [Berrada 2002]
- oleanolic and ursolic acids have no apparent effect on in 3T3-L1 cells; Mus musculus [Izuchi 2021]
- the hyperthyroid status leads to a significant decrease of both enzyme amount and activity in both female and male animals; Rattus norvegicus [Rauchova 2011]
- treatment with 0.075 mg/ml Ascophyllum nodosum extract depressed cellular GPDH activity by approximately 20%; Mus musculus [He 2009a]
- (-)-epigallocatechin-3-gallate (noncompetitive); Oryctolagus cuniculus [Kao 2010]
- (NH4)2SO4; Homo sapiens [Zolnierowicz 1986]
- (NH4)2SO4 (inhibition of chloroplastic and cytosolic form); Spinacia oleracea [Gee 1988]
- 2,3-Dimercaptopropanol (competitive inhibitor to glycerophosphate); Oryctolagus cuniculus [Baranowski 1963]
- 2,4-Dichlorophenoxyacetic acid; Jaculus orientalis [Berrada 2002]
- 2-amino-2-hydroxymethylpropane-1,3-diol (i.e. Tris); Spinacia oleracea [Gee 1988]
- 2-hydroxy-1,2,3-nonadecanetricarboxylic acid (IC50 0.0011 mM); Trypanosoma brucei [Marche 2000]
- 2-hydroxy-1,2,3-nonadecanetricarboxylic acid (trypanocidal drug, IC50 0.00055 mM); Leishmania mexicana [Marche 2000]
- 3-morpholinosydnonimine; Cricetulus griseus [Kim 2002]
- adenosine diphosphate ribose; Oryctolagus cuniculus [Brosemer 1969]
- adenosine diphosphate ribose (0.094 mM slightly inhibits NADH binding by honeybee GPDH, but not by rabbit GPDH); Apis mellifera [Brosemer 1969]
- ADP (at physiological concentration, 10 mM 90% inhibition); Saccharomyces cerevisiae [Albertyn 1992]
- ADP-ribose (allosteric inhibitor); Oryctolagus cuniculus [Praphakar 1998]
- ATP; Drosophila melanogaster [Niesel 1982]
- ATP (at physiological concentration, 10 mM 95% inhibition); Saccharomyces cerevisiae [Albertyn 1992]
- ATP (weak inhibitor of both isozymes, i.e. GPDH-1 and -3); Drosophila melanogaster [Niesel 1980]
- Cd2+ (50% inhibition at 8.33 mM; 50% inhibition at 8.3 mM); Jaculus orientalis [Berrada 2002]
- Cl- (cations, i.e. H+, K+, Na+ associated with Cl- do not affect the reduction of dihydroxyacetone phosphate); Saccharomyces cerevisiae [Merkel 1982]
- Cl- (competitive inhibitor with respect to dihydroxyacetone phosphate); Chlamydomonas reinhardtii [Kloeck 1989]
- Cu2+ (50% inhibition at 12.96 mM; 50% inhibition at 13.0 mM); Jaculus orientalis [Berrada 2002]
- dihydroxyacetone phosphate (0.5 mM, GPDHs more susceptible to inhibition); Drosophila virilis [Narise 1980]
- dihydroxyacetone phosphate (high levels of substrate, i.e. dihydroxyacetone phosphate result in inhibition); Apis mellifera [Fink 1975]
- dihydroxyacetone phosphate (substrate inhibition above 1 mM, NADH above 0.2 mM; substrate inhibition only at high concentration, over 1 mM); Chlamydomonas reinhardtii [Kloeck 1989]
- dihydroxyacetone phosphate (substrate inhibition at 0.2 mM); Leishmania mexicana, Trypanosoma brucei [Marche 2000]
- FeCl2 (0.5 mM, about 10% residual activity); Cricetulus griseus [Kim 2002]
- fructose-1,6-bisphosphate (at physiological concentration, non-competitive); Saccharomyces cerevisiae [Albertyn 1992]
- glycerol (slight inhibition); Debaryomyces hansenii [Nilsson 1990]
- glycerol phosphate (0.025 mM, strong inhibition of chloroplastic and cytosolic form, endproduct inhibition); Spinacia oleracea [Gee 1988]
- guanidine hydrochloride; Urocitellus richardsonii [Ruberto 2016]
- guanidinium hydrochloride; Urocitellus richardsonii [Ruberto 2016]
- gymnemic acid (may have some pharmacological activities including antidiabetic activity and lipid lowering effects via interaction with G3PDH); Oryctolagus cuniculus [Ishijima 2008]
- iodoacetamide (effective inhibitor); Homo sapiens [Koekemoer 1995]
- iodoacetate; Homo sapiens, Rattus norvegicus [Baranowski 1963]
- iodoacetate (0.1 mM 23% inhibition); Oryctolagus cuniculus [Baranowski 1963]
- iodoacetate (50 mM, incubated for 60 min); Homo sapiens [Koekemoer 1995]
- iodoacetate (reversible by dithiothreitol, 10 mM inhibits to 50%); Rattus norvegicus [McGinnis 1974]
- K+ (50% inhibition at 40.66 mM; 50% inhibition at 40.7 mM); Jaculus orientalis [Berrada 2002]
- KCl (inactivation); Debaryomyces hansenii [Nilsson 1990]
- L-glycerol 3-phosphate; Apis mellifera [Fink 1975]
- L-glycerol 3-phosphate (competitive inhibitor to dihydroxyacetone phosphate, non-competitive to NADH); Chlamydomonas reinhardtii [Kloeck 1989]
- L-glycerol 3-phosphate (inhibitor of bumble bee enzyme, non-competitive); Bombus sp. [Fink 1975]
- L-glycerol 3-phosphate (inhibits dihydroxyacetone phosphate reduction); Apis mellifera, Oryctolagus cuniculus [Brosemer 1969]
- L-glycerol 3-phosphate (over 0.025 mM, strong inhibitor of cytosolic and chloroplastic enzyme); Spinacia oleracea [Gee 1988]
- Large peptide factor (chloroplast enzyme); Spinacia oleracea [Gee 1988]
- linoleic acid (0.003 mM, 40% inhibition of chloroplastic form and 43% inhibition of cytosolic form); Spinacia oleracea [Gee 1988]
- malate (at high concentration); Debaryomyces hansenii [Nilsson 1990]
- Melarsen oxide (active principle of the trypanocidal drug melarsoprol and cymelarsen); Leishmania mexicana [Marche 2000]
- Melarsen oxide (active principle of the trypanocidal drug melarsoprol and cymelarsen; cymelarsen, IC50 0.0015-0.005 mM); Trypanosoma brucei [Marche 2000]
- Mn2+ (50% inhibition at 36.6 mM); Jaculus orientalis [Berrada 2002]
- N-ethylmaleimide; Rattus norvegicus [Baranowski 1963]
- N-ethylmaleimide (0.1 mM complete inhibition); Oryctolagus cuniculus [Baranowski 1963]
- N-ethylmaleimide (0.1 mM inhibits enzyme over 60%); Apis mellifera [Fink 1975]
- N-ethylmaleimide (0.5 mM, about 20% residual activity); Cricetulus griseus [Kim 2002]
- N-ethylmaleimide (1 mM results in 50% inhibition, reversible by NADH, inhibition increases in the presence of dihydroxyacetone phosphate and/or glycerol 3-phosphate); Chlamydomonas reinhardtii [Kloeck 1989]
- N-ethylmaleimide (20 mM, complete inhibition; 20 mM, complete loss of activity); Jaculus orientalis [Berrada 2002]
- N-ethylmaleimide (reversible by dithiothreitol, 5 mM inhibits more than 90% of the enzyme activity); Rattus norvegicus [McGinnis 1974]
- NaCl (inactivates irreversibly); Saccharomyces cerevisiae [Merkel 1982]
- NaCl (inactivation); Debaryomyces hansenii [Nilsson 1990]
- NaCl (isozyme GPDH1 is severely inhibited by the addition of 100-200 mM NaCl; isozyme GPDH2 is severely inhibited by the addition of 100-200 mM NaCl); Dunaliella viridis [He 2009b]
- NaCl (strongly inhibits, 50% activity at 250 mM NaCl); Leishmania mexicana, Trypanosoma brucei [Marche 2000]
- NAD+ (competitive inhibitor to NADH at physiological concentration); Saccharomyces cerevisiae, Debaryomyces hansenii [Albertyn 1992, Nilsson 1990, Cai 1996]
- NAD+ (competitive inhibitor to NADH at physiological concentration; non-competitive to dihydroxyacetone phosphate); Chlamydomonas reinhardtii [Kloeck 1989]
- NADH (at high concentration); Spinacia oleracea, Chlamydomonas reinhardtii [Santora 1979, Kloeck 1989]
- NADH-X (allosteric inhibitor); Oryctolagus cuniculus [Praphakar 1998]
- NADPH; Homo sapiens [Koekemoer 1995]
- NADPH (inhibits in presence of saturing concentration of NADH and dihydroxyacetone phosphate); Leishmania mexicana, Trypanosoma brucei [Marche 2000]
- Ni2+ (50% inhibition at 31.66 mM; 50% inhibition at 31.7 mM); Jaculus orientalis [Berrada 2002]
- Nucleic acids (strongly inhibit); Leishmania mexicana [Marche 2000]
- o-Iodosobenzoic acid (0.5 mM, about 10% residual activity); Cricetulus griseus [Kim 2002]
- octyl glucose (0.003 mM, 41% inhibition of chloroplastic form and 61% inhibition of cytosolic form); Spinacia oleracea [Gee 1988]
- p-chloromercuribenzoate (0.0001 mM inhibits enzyme over 60%); Apis mellifera [Fink 1975]
- p-chloromercuribenzoate (0.05 mM, 100% inhibition); Drosophila melanogaster [Collier 1976]
- p-chloromercuribenzoate (0.1 mM, reversed by thiols, e.g. dithiothreitol); Trypanosoma brucei [Marche 2000]
- p-chloromercuribenzoate (10 nM, strong inhibition); Oryctolagus cuniculus [Ostro 1977]
- p-chloromercuribenzoate (10 nM, strong inhibition; reversible by dithiothreitol, 0.001 mM inhibits more than 90% of the enzyme activity); Rattus norvegicus [McGinnis 1974]
- p-chloromercuribenzoate (effective inhibitor); Homo sapiens [Koekemoer 1995]
- p-mercuribenzoate (0.1 mM complete inhibition); Oryctolagus cuniculus [Baranowski 1963]
- palmitic acid (0.003 mM, 40% inhibition of chloroplastic form and 43% inhibition of cytosolic form); Spinacia oleracea [Gee 1988]
- phenylmethyl sulfonyl fluoride (0.5 mM 50% inhibition of cytosolic form, little effect on chloroplastic form); Spinacia oleracea [Gee 1988]
- phosphate; Saccharomyces cerevisiae [Merkel 1982]
- phosphate (competitive inhibition); Bombus sp. [Fink 1975]
- phosphate (competitive inhibitor against dihydroxyacetone phosphate, non-competitive inhibitor against NADH); Saccharomyces cerevisiae [Cai 1996]
- phosphate (phosphate at 5-10 mM severely inhibits the enzymatic activity of isozyme GPDH1; phosphate at 5-10 mM severely inhibits the enzymatic activity of isozyme GPDH2); Dunaliella viridis [He 2009b]
- phosphate (slight inhibition of cytosolic form, at higher concentrations above 20-30 mM both forms are inhibited); Spinacia oleracea [Gee 1988]
- phosphatidyl choline (0.003 mM, 42% inhibition of chloroplastic form and 43% inhibition of cytosolic form); Spinacia oleracea [Gee 1988]
- phosphite dianion (strongly inhibits the mutant N270A enzyme. The N270A mutation results in a change in the effect of phosphite dianion on (kcat/Km)obs for GPDH-catalyzed reduction of glycerone phosphate, from strongly activating to inhibiting); Homo sapiens [Reyes 2016a]
- phosphogluconate (cytosolic isozyme); Spinacia oleracea [Gee 1988]
- pomolic acid (pomolic acid treatment, after cell differentiation, suppresses the increase in GPDH activity in 3T3-L1 adipocytes and the increase in lipid amounts); Mus musculus [Izuchi 2021]
- reduced thioredoxin (stimulation of chloroplastic form); Spinacia oleracea [Gee 1988]
- S-nitroso-N-acetylpenicillamine; Cricetulus griseus [Kim 2002]
- sedoheptulose 1,7-bisphosphate (0.5 mM, chloroplastic and cytosolic form inhibited by 50%); Spinacia oleracea [Gee 1988]
- selenocysteine (0.015 mM, 10% residual activity); Cricetulus griseus [Kim 2002]
- selenomethionine (0.015 mM, 40% residual activity); Cricetulus griseus [Kim 2002]
- Small peptide factor (cytosolic enzyme); Spinacia oleracea [Gee 1988]
- SO42- (at high concentration, MgSO4 most inhibitory); Debaryomyces hansenii [Nilsson 1990]
- Sodium selenite (0.015 mM, 10% residual activity); Cricetulus griseus [Kim 2002]
- suramin (IC50 0.00044 mM); Trypanosoma brucei [Marche 2000]
- suramin (trypanocidal drug, potent inhibitor, IC50 0.0002 mM); Leishmania mexicana [Marche 2000]
- TEA-buffer; Saccharomyces cerevisiae [Merkel 1982]
- Thylakoid fraction (0.02 mM 97% inhibition); Spinacia oleracea [Gee 1988]
- Triton X-100 (0.006 mM, 50% inhibition of chloroplastic form and 52% inhibition of cytosolic form); Spinacia oleracea [Gee 1988]
- Urea; Urocitellus richardsonii [Ruberto 2016]
- Zn2+ (50% inhibition at 5.66 mM; 50% inhibition at 5.7 mM); Jaculus orientalis [Berrada 2002]
- ZnCl2 (0.5 mM, about 10% residual activity); Cricetulus griseus [Kim 2002]

Ki:
- 0.02 mM for (-)-epigallocatechin-3-gallate (substrate NADH, pH 7.4, 25°C); Oryctolagus cuniculus [Kao 2010]
- 0.02 mM for (-)-epigallocatechin-3-gallate (substrate dihydroxyacetone phosphate, pH 7.4, 25°C); Oryctolagus cuniculus [Kao 2010]
- 0.2 mM for gymnemic acid; Oryctolagus cuniculus [Ishijima 2008]

IC50:
- 0.0002 mM for suramin (trypanocidal drug, potent inhibitor, IC50 0.0002 mM); Leishmania mexicana [Marche 2000]
- 0.00044 mM for suramin (IC50 0.00044 mM); Trypanosoma brucei [Marche 2000]
- 0.00055 mM for 2-hydroxy-1,2,3-nonadecanetricarboxylic acid (trypanocidal drug, IC50 0.00055 mM); Leishmania mexicana [Marche 2000]
- 0.0011 mM for 2-hydroxy-1,2,3-nonadecanetricarboxylic acid (IC50 0.0011 mM); Trypanosoma brucei [Marche 2000]
- 0.0015-0.005 mM for Melarsen oxide (cymelarsen, IC50 0.0015-0.005 mM); Trypanosoma brucei [Marche 2000]
- 0.02 mM for (-)-epigallocatechin-3-gallate (pH 7.4, 25°C); Oryctolagus cuniculus [Kao 2010]
- 0.57 mM for guanidine hydrochloride (enzyme from hibernating animal, at pH 7.5 and 22°C); Urocitellus richardsonii [Ruberto 2016]
- 0.57 mM for guanidinium hydrochloride (pH 8.0, 22°C, hibernation G3PDH enzyme); Urocitellus richardsonii [Ruberto 2016]
- 0.69 mM for guanidine hydrochloride (enzyme from euthermic animal, at pH 7.5 and 22°C); Urocitellus richardsonii [Ruberto 2016]
- 0.69 mM for guanidinium hydrochloride (pH 8.0, 22°C, euthermic G3PDH enzyme); Urocitellus richardsonii [Ruberto 2016]
- 1.8 mM for Urea (enzyme from hibernating animal, at pH 7.5 and 22°C); Urocitellus richardsonii [Ruberto 2016]
- 1.8 mM for Urea (pH 8.0, 22°C, hibernation G3PDH enzyme); Urocitellus richardsonii [Ruberto 2016]
- 2.22 mM for Urea (enzyme from euthermic animal, at pH 7.5 and 22°C); Urocitellus richardsonii [Ruberto 2016]
- 2.22 mM for Urea (pH 8.0, 22°C, euthermic G3PDH enzyme); Urocitellus richardsonii [Ruberto 2016]

KM:
- Km values of isozyme GPDH-3; Drosophila melanogaster [Niesel 1982]
- Km values of isozyme I5.9; Oryctolagus cuniculus [Kornbluth 1979]
- Km values of two further allelic isozymes, alpha-GPDHf and alpha-GPDHm; Drosophila virilis [Narise 1980]
- Michaelis-Menten kinetics; Homo sapiens [Reyes 2016a]
- kinetic analysis, overview. Relative to euthermic liver G3PDH, hibernator liver G3PDH has a decreased affinity for its substrate, glycerol-3-phosphate, at 37°C and 22°C, while at 5°C, there is a significant increase in the affinity for G3P in the hibernating form of the enzyme, relative to the euthermic form. A change in pH from pH 8.0 to pH 7.5 leads to increased G3PDH affinity for NAD+. With a change in pH from pH 8.0 to pH 7.5 at 22°C in the euthermic and hibernator conditions, the Km for NAD+ decreases by 62% and 53%, respectively; Urocitellus richardsonii [Ruberto 2016]
- various Km-values of 4 isozymes of heart, muscle, liver and mammary gland; Oryctolagus cuniculus [Ostro 1977]
- 0.001 mM for NADH (pH 7.5, 22°C, liver isozyme); Cynomys ludovicianus [de la Roche 2012]
- 0.001 mM for NADH (pH 7.5, 5°C, liver isozyme); Cynomys ludovicianus [de la Roche 2012]
- 0.001 mM for NADH (pH 7.5, 5°C, muscle isozyme); Cynomys ludovicianus [de la Roche 2012]
- 0.003 mM for NADH (pH 7.5, 22°C, muscle isozyme); Cynomys ludovicianus [de la Roche 2012]
- 0.0043 mM for NADH (adipose tissue); Oryctolagus cuniculus [Warkentin 1973]
- 0.0044 mM for NAD+ (adipose tissue); Oryctolagus cuniculus [Warkentin 1973]
- 0.005 mM for NADH (measured at pH 7.5); Homo sapiens [Zolnierowicz 1986]
- 0.005 mM for NADH (pH 7.5, 25°C); Eidolon helvum [Agboola 2003]
- 0.00526 mM for NADH (alpha-GPDHs); Drosophila virilis [Narise 1980]
- 0.006 mM for NADH; Gallus gallus [White 1975]
- 0.0066 mM for NADH (standard deviation 0.003 mM); Debaryomyces hansenii [Nilsson 1990]
- 0.01 mM for NAD+ (I6.5); Oryctolagus cuniculus [Kornbluth 1979]
- 0.01 mM for NAD+ (muscle); Oryctolagus cuniculus [Warkentin 1973]
- 0.01 mM for NADH; Spinacia oleracea, Trypanosoma brucei [Santora 1979, Marche 2000]
- 0.01 mM for NADH (I6.5); Oryctolagus cuniculus [Kornbluth 1979]
- 0.01 mM for NADH (less than 0.01 mM); Rattus norvegicus, Apis mellifera [McGinnis 1974, Fink 1975]
- 0.01 mM for NADH (muscle); Oryctolagus cuniculus [Warkentin 1973]
- 0.012 mM for dihydroxyacetone phosphate; Chlamydomonas reinhardtii [Kloeck 1989]
- 0.016 mM for NADH; Chlamydomonas reinhardtii [Kloeck 1989]
- 0.018 mM for NADH; Ceratitis capitata [Fernandez-Sousa 1977]
- 0.022 mM for NADH; Oryctolagus cuniculus [McLoughlin 1978]
- 0.023 mM for NADH; Saccharomyces cerevisiae [Albertyn 1992]
- 0.024 mM for NADH; Leishmania mexicana [Marche 2000]
- 0.026 mM for dihydroxyacetone phosphate (measured at pH 7.5); Homo sapiens [Zolnierowicz 1986]
- 0.03 mM for NAD+; Rattus norvegicus [McGinnis 1974]
- 0.032 mM for NADH (pH 7.6, 25°C); Jaculus orientalis [Berrada 2002]
- 0.036 mM for NAD+ (measured at pH 9.0); Homo sapiens [Zolnierowicz 1986]
- 0.045 mM for NAD+ (pH 8.5, 22°C, liver isozyme); Cynomys ludovicianus [de la Roche 2012]
- 0.051 mM for NADH (at pH 7.0 and 25°C); Saccharomyces cerevisiae [Oliveira 2014]
- 0.052 mM for dihydroxyacetone phosphate (wild type enzyme, at pH 7.5 and 25°C); Homo sapiens [Reyes 2016a]
- 0.052 mM for glycerone phosphate (wild-type enzyme, pH 7.5, 25°C); Homo sapiens [Reyes 2016a]
- 0.0589 mM for NADH (recombinant isozyme GDH2); Dunaliella viridis [He 2009b]
- 0.0589 mM for NADPH (isozyme GPDH1); Dunaliella viridis [He 2009b]
- 0.0592 mM for NADH (isozyme GPDH2); Dunaliella viridis [He 2009b]
- 0.0592 mM for NADPH (recombinant isozyme GDH1); Dunaliella viridis [He 2009b]
- 0.0726 mM for NADPH (isozyme GPDH2); Dunaliella viridis [He 2009b]
- 0.0726 mM for NADPH (recombinant isozyme GDH2); Dunaliella viridis [He 2009b]
- 0.075 mM for dihydroxyacetone phosphate; Oryctolagus cuniculus [McLoughlin 1978]
- 0.078 mM for NADH (GPDH-1); Drosophila melanogaster [Niesel 1982]
- 0.083 mM for NAD+; Oryctolagus cuniculus [McLoughlin 1978]
- 0.09 mM for NAD+ (pH 8.0, 5°C, hibernation G3PDH enzyme); Urocitellus richardsonii [Ruberto 2016]
- 0.09 mM for NAD+ (pH 8.5, 5°C, liver isozyme); Cynomys ludovicianus [de la Roche 2012]
- 0.0905 mM for NADH (isozyme GPDH1); Dunaliella viridis [He 2009b]
- 0.0905 mM for NADH (recombinant isozyme GDH1); Dunaliella viridis [He 2009b]
- 0.1 mM for dihydroxyacetone phosphate; Trypanosoma brucei [Marche 2000]
- 0.1003 mM for NAD+ (alpha-GPDHs, standard deviation 0.0041 mM); Drosophila virilis [Narise 1980]
- 0.11 mM for alpha-glycerophosphate; Oryctolagus cuniculus [Baranowski 1963]
- 0.11 mM for NADH (at pH 7.0 and 25°C); Saccharomyces kudriavzevii [Oliveira 2014]
- 0.12 mM for dihydroxyacetone phosphate; Leishmania mexicana [Marche 2000]
- 0.12 mM for NAD+ (pH 8.0, 5°C, euthermic G3PDH enzyme); Urocitellus richardsonii [Ruberto 2016]
- 0.13 mM for dihydroxyacetone phosphate (standard deviation 0.03 mM); Debaryomyces hansenii [Nilsson 1990]
- 0.137 mM for glycerone phosphate (pH 7.6, 25°C); Jaculus orientalis [Berrada 2002]
- 0.143 mM for NAD+ (pH 8.5, 22°C, muscle isozyme); Cynomys ludovicianus [de la Roche 2012]
- 0.143 mM for sn-glycerol-3-phosphate (measured at pH 9.0); Homo sapiens [Zolnierowicz 1986]
- 0.15 mM for dihydroxyacetone phosphate (muscle); Oryctolagus cuniculus [Warkentin 1973]
- 0.154 mM for glycerone phosphate (pH 7.5, 5°C, muscle isozyme); Cynomys ludovicianus [de la Roche 2012]
- 0.155 mM for NAD+ (pH 8.5, 5°C, muscle isozyme); Cynomys ludovicianus [de la Roche 2012]
- 0.17 mM for dihydroxyacetone phosphate; Rattus norvegicus [McGinnis 1974]
- 0.19 mM for DL-glycerol-3-phosphate (muscle); Oryctolagus cuniculus [Warkentin 1973]
- 0.19 mM for NAD+; Spinacia oleracea [Santora 1979]
- 0.2 mM for dihydroxyacetone phosphate (I6.5); Oryctolagus cuniculus [Kornbluth 1979]
- 0.2 mM for NAD+ (enzyme from euthermic animal, at pH 7.5 and 22°C); Urocitellus richardsonii [Ruberto 2016]
- 0.2 mM for NAD+ (enzyme from hibernating animal, at pH 7.5 and 22°C); Urocitellus richardsonii [Ruberto 2016]
- 0.2 mM for NAD+ (pH 10.0, 25°C); Eidolon helvum [Agboola 2003]
- 0.2 mM for NAD+ (pH 7.5, 22°C, euthermic G3PDH enzyme and hibernation G3PDH enzyme); Urocitellus richardsonii [Ruberto 2016]
- 0.2144 mM for dihydroxyacetone phosphate (alpha-GPDHs, standard deviation 0.0215 mM); Drosophila virilis [Narise 1980]
- 0.23 mM for dihydroxyacetone phosphate; Gallus gallus [White 1975]
- 0.23 mM for dihydroxyacetone phosphate (in MOPS buffer, 0.33 mM in Tris-histidine); Apis mellifera [Fink 1975]
- 0.25 mM for dihydroxyacetone phosphate (adipose tissue); Oryctolagus cuniculus [Warkentin 1973]
- 0.259 mM for glycerone phosphate (pH 7.5, 5°C, liver isozyme); Cynomys ludovicianus [de la Roche 2012]
- 0.26 mM for glycerone phosphate (pH 7.5, 25°C); Eidolon helvum [Agboola 2003]
- 0.26 mM for NAD+; Ceratitis capitata [Fernandez-Sousa 1977]
- 0.279 mM for glycerone phosphate (pH 7.5, 22°C, muscle isozyme); Cynomys ludovicianus [de la Roche 2012]
- 0.3 mM for alpha-glycerol phosphate; Rattus norvegicus [McGinnis 1974]
- 0.3 mM for dihydroxyacetone phosphate (0.30-0.35 mM); Spinacia oleracea [Santora 1979]
- 0.3 mM for DL-glycerol-3-phosphate (I6.5); Oryctolagus cuniculus [Kornbluth 1979]
- 0.3 mM for NAD+ (standard deviation 0.06 mM); Debaryomyces hansenii [Nilsson 1990]
- 0.316 mM for NAD+ (pH 9.0, 25°C); Jaculus orientalis [Berrada 2002]
- 0.32 mM for NAD+; Trypanosoma brucei [Marche 2000]
- 0.32 mM for NAD+ (enzyme from hibernating animal, at pH 8.0 and 37°C); Urocitellus richardsonii [Ruberto 2016]
- 0.32 mM for NAD+ (pH 8.0, 37°C, hibernation G3PDH enzyme); Urocitellus richardsonii [Ruberto 2016]
- 0.33 mM for alpha-glycerophosphate (testes); Coturnix japonica [Yamada 1972]
- 0.33 mM for dihydroxyacetone phosphate; Ceratitis capitata [Fernandez-Sousa 1977]
- 0.352 mM for glycerone phosphate (pH 7.5, 22°C, liver isozyme); Cynomys ludovicianus [de la Roche 2012]
- 0.38 mM for NAD+; Oryctolagus cuniculus [Baranowski 1963]
- 0.38 mM for NAD+ (GPDH-1); Drosophila melanogaster [Niesel 1982]
- 0.39 mM for NAD+ (enzyme from euthermic animal, at pH 8.0 and 37°C); Urocitellus richardsonii [Ruberto 2016]
- 0.39 mM for NAD+ (pH 8.0, 37°C, euthermic G3PDH enzyme); Urocitellus richardsonii [Ruberto 2016]
- 0.4 mM for DL-glycerol-3-phosphate (adipose tissue); Oryctolagus cuniculus [Warkentin 1973]
- 0.41 mM for sn-glycerol 3-phosphate (enzyme from hibernating animal, at pH 7.5 and 22°C); Urocitellus richardsonii [Ruberto 2016]
- 0.41 mM for sn-glycerol 3-phosphate (pH 7.5, 22°C, hibernation G3PDH enzyme); Urocitellus richardsonii [Ruberto 2016]
- 0.42 mM for NAD+; Leishmania mexicana [Marche 2000]
- 0.42 mM for NAD+ (enzyme from hibernating animal, at pH 8.0 and 22°C); Urocitellus richardsonii [Ruberto 2016]
- 0.42 mM for NAD+ (pH 8.0, 22°C, hibernation G3PDH enzyme); Urocitellus richardsonii [Ruberto 2016]
- 0.46 mM for dihydroxyacetone phosphate; Oryctolagus cuniculus [Baranowski 1963]
- 0.468 mM for glycerol-3-phosphate (pH 9.0, 25°C); Jaculus orientalis [Berrada 2002]
- 0.48 mM for sn-glycerol 3-phosphate (enzyme from hibernating animal, at pH 8.0 and 5°C); Urocitellus richardsonii [Ruberto 2016]
- 0.48 mM for sn-glycerol 3-phosphate (pH 8.0, 5°C, hibernation G3PDH enzyme); Urocitellus richardsonii [Ruberto 2016]
- 0.5 mM for NAD+; Gallus gallus [White 1975]
- 0.5 mM for NAD+ (enzyme from euthermic animal, at pH 7.5 and 37°C); Urocitellus richardsonii [Ruberto 2016]
- 0.5 mM for NAD+ (pH 7.5, 37°C, euthermic G3PDH enzyme); Urocitellus richardsonii [Ruberto 2016]
- 0.52 mM for dihydroxyacetone phosphate (GPDH-1); Drosophila melanogaster [Niesel 1982]
- 0.52 mM for NAD+ (enzyme from euthermic animal, at pH 8.0 and 22°C); Urocitellus richardsonii [Ruberto 2016]
- 0.52 mM for NAD+ (pH 8.0, 22°C, euthermic G3PDH enzyme); Urocitellus richardsonii [Ruberto 2016]
- 0.54 mM for dihydroxyacetone phosphate; Saccharomyces cerevisiae [Albertyn 1992]
- 0.54 mM for dihydroxyacetone phosphate (at pH 7.0 and 25°C); Saccharomyces cerevisiae [Oliveira 2014]
- 0.57 mM for sn-glycerol 3-phosphate (enzyme from euthermic animal, at pH 8.0 and 22°C); Urocitellus richardsonii [Ruberto 2016]
- 0.57 mM for sn-glycerol 3-phosphate (pH 8.0, 22°C, euthermic G3PDH enzyme); Urocitellus richardsonii [Ruberto 2016]
- 0.59 mM for glycerol 3-phosphate (GPDH-1); Drosophila melanogaster [Niesel 1982]
- 0.61 mM for dihydroxyacetone phosphate (at pH 7.0 and 25°C); Saccharomyces kudriavzevii [Oliveira 2014]
- 0.61 mM for sn-glycerol 3-phosphate (enzyme from euthermic animal, at pH 7.5 and 22°C); Urocitellus richardsonii [Ruberto 2016]
- 0.61 mM for sn-glycerol 3-phosphate (pH 7.5, 22°C, euthermic G3PDH enzyme); Urocitellus richardsonii [Ruberto 2016]
- 0.63 mM for sn-glycerol 3-phosphate (enzyme from euthermic animal, at pH 7.5 and 37°C); Urocitellus richardsonii [Ruberto 2016]
- 0.63 mM for sn-glycerol 3-phosphate (pH 7.5, 37°C, euthermic G3PDH enzyme); Urocitellus richardsonii [Ruberto 2016]
- 0.65 mM for NAD+ (pH 7.5, 25°C); Eidolon helvum [Agboola 2003]
- 0.69 mM for NAD+ (enzyme from hibernating animal, at pH 7.5 and 37°C); Urocitellus richardsonii [Ruberto 2016]
- 0.69 mM for NAD+ (pH 7.5, 37°C, hibernation G3PDH enzyme); Urocitellus richardsonii [Ruberto 2016]
- 0.74 mM for sn-glycerol 3-phosphate; Ceratitis capitata [Fernandez-Sousa 1977]
- 0.83 mM for sn-glycerol 3-phosphate (enzyme from euthermic animal, at pH 8.0 and 5°C); Urocitellus richardsonii [Ruberto 2016]
- 0.83 mM for sn-glycerol 3-phosphate (pH 8.0, 5°C, euthermic G3PDH enzyme); Urocitellus richardsonii [Ruberto 2016]
- 0.88 mM for sn-glycerol 3-phosphate (enzyme from euthermic animal, at pH 8.0 and 37°C); Urocitellus richardsonii [Ruberto 2016]

References:
[Albertyn 1992] Albertyn, J.; Van Tonder, A.; Prior, B.A. Purification and characterization of glycerol-3-phosphate dehydrogenase of Saccharomyces cerevisiae (1992), FEBS Lett., 308, 130-132.
[Baranowski 1963] Baranowski, T. alpha-Glycerophosphate dehydrogenase (1963), The Enzymes, 2nd Ed. (Boyer, P. D. , Lardy, H. , Myrbäck, K. , eds. ), 7, 85-96.
[Brosemer 1969] Brosemer, R.W.; Kuhn, R.W. Comparative structural properties of honeybee and rabbit alpha-glycerophosphate dehydrogenases (1969), Biochemistry, 8, 2095-2105.
[Yamada 1972] Yamada, M. Studies on L-glycerol-3-phosphate dehydrogenases in Japanese quail, Coturnix coturnix japonica. I. Multiple components and some enzymatic properties of nicotinamide adenine dinucleotide-linked L-glycerol-3-phosphate dehydrogenase from liver and testes (1972), J. Biochem., 72, 1081-1086.
[Warkentin 1973] Warkentin, D.L.; Fondy, T.P. Isolation and characterization of cytoplasmic L-glycerol-3-phosphate dehydrogenase from rabbit renal adipose tissue and its comparison with the skeletal muscle enzyme (1973), Eur. J. Biochem., 36, 97-109.
[McGinnis 1974] McGinnis, J.F.; DeVellis, J. Purification and characterization of rat brain glycerol phosphate dehydrogenase (1974), Biochim. Biophys. Acta, 364, 17-27.
[Fink 1975] Fink, S.C.; Brosemer, R.W. Glycerol-3-phosphate dehydrogenase from the honey bee (1975), Methods Enzymol., 41B, 240-245.
[White 1975] White, H.B. Glycerol phosphate dehydrogenase of chicken breast muscle (1975), Methods Enzymol., 41B, 245-249.
[Collier 1976] Collier, G.E.; Sullivan, D.T.; MacIntyre, R.J. Purification of alpha-glycerophosphate dehydrogenase from Drosophila melanogaster (1976), Biochim. Biophys. Acta, 429, 316-323.
[Ostro 1977] Ostro, M.J.; Fondy, T.P. Isolation and characterization of multiple molecular forms of cytosolic NAD-linked glycerol-3-phosphate dehydrogenase from normal and neoplastic rabbit tissues (1977), J. Biol. Chem., 252, 5575-5583.
[Fernandez-Sousa 1977] Fernandez-Sousa, J.M.; Gavilanes, J.G.; Municio, A.M.; Perez-Aranda, A. L-glycerol-3-phosphate dehydrogenase from the insect Ceratitis capitata. Purfication, physicochemical and enzymic properties (1977), Biochim. Biophys. Acta, 481, 6-24.
[McLoughlin 1978] McLoughlin, D.J.; MacQuarrie, R. Purification and properties of the major isozymic form of cytoplasmic glycerol-3-phosphate dehydrogenase from rabbit liver (1978), Biochim. Biophys. Acta, 527, 204-211.
[Santora 1979] Santora, G.T.; Gee, R.; Tolbert, N.E. Isolation of a sn-glycerol 3-phosphate: NAD oxidoreductase from spinach leaves (1979), Arch. Biochem. Biophys., 196, 403-411.
[Kornbluth 1979] Kornbluth, R.; Tracy, P.S.; Fondy, T.P. Isoenzymic forms of NAD-linked glycerol-3-phosphate dehydrogenase from rabbit brain (1979), Biochim. Biophys. Acta, 568, 273-286.
[Niesel 1980] Niesel, D.W.; Bewley, G.C.; Miller, S.G.; Armstrong, F.B.; Lee, C.Y. Purification and structural analysis of the soluble sn-glycerol-3-phosphate dehydrogenase isozymes in Drosophila melanogaster (1980), J. Biol. Chem., 255, 4073-4080.
[Narise 1980] Narise, S. Purification and biochemical properties of allelic forms of cytoplasmic glycerol-3-phosphate dehydrogenase from Drosophila virilis (1980), Biochim. Biophys. Acta, 615, 289-298.
[Niesel 1982] Niesel, D.W.; Bewley, G.C.; Lee, C.Y.; Armstrong, F.B. sn-Glycerol-3-phospate dehydrogenase (soluble) from Drosophila melanogaster (1982), Methods Enzymol., 89, 296-301.
[Merkel 1982] Merkel, J.R.; Straume, M.; Sajer, S.A.; Hopfer, R.L. Purification and some properties of sn-glycerol-3-phosphate dehydrogenase from Saccharomyces cerevisiae (1982), Anal. Biochem., 122, 180-185.
[Zolnierowicz 1986] Zolnierowicz, S.; Swierczynski, J.; Zelewski, L. Isolation and properties of glycerol-3-phosphate oxidoreductase from human placenta (1986), Eur. J. Biochem., 154, 161-166.
[Gee 1988] Gee, R.W.; Byerrum, R.U.; Gerber, D.W.; Tolbert, N.E. Differential inhibition and activation of two leaf dihydroxyacetone phosphate reductases (1988), Plant Physiol., 87, 379-383.
[Kloeck 1989] Kloeck, G.; Kreuzberg, K. Kinetic properties of a sn-glycerol-3-phosphate dehydrogenase purified from the unicellular alga Chlamydomonas reinhardtii (1989), Biochim. Biophys. Acta, 991, 347-352.
[Nilsson 1990] Nilsson, A.; Adler, L. Purification and characterization of glycerol-3-phosphate dehydrogenase (NAD+) in the salt-tolerant yeast Debaryomyces hansenii (1990), Biochim. Biophys. Acta, 1034, 180-185.
[Marche 2000] Marche, S.; Michels, P.A.M.; Opperdoes, F.R. Comparative study of Leishmania mexicana and trypanosoma brucei NAD-dependent glycerol-3-phosphate dehydrogenase (2000), Mol. Biochem. Parasitol., 106, 83-91.
[Praphakar 1998] Praphakar, P.; Laboy, J.I.; Wang, J.; Budker, T.; Din, Z.Z.; Chobanian, M.; Fahien, L.A. Effect of NADH-X on cytosolic glycerol-3-phosphate dehydrogenase (1998), Arch. Biochem. Biophys., 360, 195-205.
[Cai 1996] Cai, J.; Pietzsch, M.; Theobald, U.; Rizzi, M. Fast purification and kinetic studies of the glycerol-3-phosphate dehydrogenase from the yeast Saccharomyces cerevisiae (1996), Biotechnology, 49, 19-27.
[Koekemoer 1995] Koekemoer, T.C.; Litthauer, D.; Oelofsen, W. Isolation and characterization of adipose tissue glycerol-3-phasphate dehydrogenase (1995), Int. J. Biochem. Cell Biol., 27, 625-632.
[Kim 2002] Kim, J.Y.; Park, H.S.; Kang, S.I.; Choi, E.J.; Kim, I.Y. Redox regulation of cytosolic glycerol-3-phosphate dehydrogenase: Cys102 is the target of the redox control and essential for the catalytic activity (2002), Biochim. Biophys. Acta, 1569, 67-74.
[Agboola 2003] Agboola, F.K.; Thomson, A.; Afolayan, A. Isolation and properties of cytoplasmic alpha-glycerol 3-phosphate dehydrogenase from the pectoral muscle of the fruit bat, Eidolon helvum (2003), J. Biochem. Mol. Biol., 36, 159-166.
[Berrada 2002] Berrada, W.; Naya, A.; Iddar, A.; Bourhim, N. Purification and characterization of cytosolic glycerol-3-phosphate dehydrogenase from skeletal muscle of jerboa (Jaculus orientalis) (2002), Mol. Cell. Biochem., 231, 117-127.
[Tsang 2008] Tsang, W.Y.; Amyes, T.L.; Richard, J.P. A substrate in pieces: allosteric activation of glycerol 3-phosphate dehydrogenase (NAD+) by phosphite dianion (2008), Biochemistry, 47, 4575-4582.
[Ishijima 2008] Ishijima, S.; Takashima, T.; Ikemura, T.; Izutani, Y. Gymnemic acid interacts with mammalian glycerol-3-phosphate dehydrogenase (2008), Mol. Cell. Biochem., 310, 203-208.
[He 2009a] He, M.L.; Wang, Y.; You, J.S.; Mir, P.S.; McAllister, T.A. Effect of a seaweed extract on fatty acid accumulation and glycerol-3-phosphate dehydrogenase activity in 3T3-L1 adipocytes (2009), Lipids, 44, 125-132.
[He 2009b] He, Y.; Meng, X.; Fan, Q.; Sun, X.; Xu, Z.; Song, R. Cloning and characterization of two novel chloroplastic glycerol-3-phosphate dehydrogenases from Dunaliella viridis (2009), Plant Mol. Biol., 71, 193-205.
[Rauchova 2011] Rauchova, H.; Mracek, T.; Novak, P.; Vokurkova, M.; Soukup, T. Glycerol-3-phosphate dehydrogenase expression and oxygen consumption in liver mitochondria of female and male rats with chronic alteration of thyroid status (2011), Horm. Metab. Res., 43, 43-47.
[Kao 2010] Kao, C.C.; Wu, B.T.; Tsuei, Y.W.; Shih, L.J.; Kuo, Y.L.; Kao, Y.H. Green tea catechins: inhibitors of glycerol-3-phosphate dehydrogenase (2010), Planta Med., 76, 694-696.
[de la Roche 2012] de la Roche, M.; Tessier, S.N.; Storey, K.B. Structural and functional properties of glycerol-3-phosphate dehydrogenase from a mammalian hibernator (2012), Protein J., 31, 109-119.
[Chen 2011] Chen, H.; Lao, Y.M.; Jiang, J.G. Effects of salinities on the gene expression of a (NAD+)-dependent glycerol-3-phosphate dehydrogenase in Dunaliella salina (2011), Sci. Total Environ., 409, 1291-1297.
[Reyes 2016a] Reyes, A.C.; Amyes, T.L.; Richard, J.P. Enzyme architecture: a startling role for Asn270 in glycerol 3-phosphate dehydrogenase-catalyzed hydride transfer (2016), Biochemistry, 55, 1429-1432.
[Ruberto 2016] Ruberto, A.A.; Childers, C.L.; Storey, K.B. Purification and properties of glycerol-3-phosphate dehydrogenase from the liver of the hibernating ground squirrel, Urocitellus richardsonii (2016), Comp. Biochem. Physiol. B, 202, 48-55.
[Oliveira 2014] Oliveira, B.M.; Barrio, E.; Querol, A.; Perez-Torrado, R. Enhanced enzymatic activity of glycerol-3-phosphate dehydrogenase from the cryophilic Saccharomyces kudriavzevii (2014), PLoS ONE, 9, e87290.
[Orr 2014] Orr, A.L.; Ashok, D.; Sarantos, M.R.; Ng, R.; Shi, T.; Gerencser, A.A.; Hughes, R.E.; Brand, M.D. Novel inhibitors of mitochondrial sn-glycerol 3-phosphate dehydrogenase (2014), PLoS ONE, 9, e89938.
[Izuchi 2021] Izuchi, R.; Katsuki, T. Pomolic acid in persimmon peel suppresses the increase in glycerol-3 phosphate dehydrogenase activity in 3T3-L1 adipocytes (2021), Biosci. Biotechnol. Biochem., 85, 691-696 .